Impact of low-intensity pulsed ultrasound on transcription and metabolite compositions in proliferation and functionalization of human adipose-derived mesenchymal stromal cells
Impact of low-intensity pulsed ultrasound on transcription and metabolite compositions in proliferation and functionalization of human adipose-derived mesenchymal stromal cells. Denggao Huang, et al. Sci Rep. 2020;10:13690. PMC7426954

The pathway analysis of metabolic differences between the stimulus group and the control group. Different metabolites obtained by the stimulus group and the control groups were submitted to the online website metaboanalyst 4.0 for relevant pathway analysis. The metabolic pathways involved in the stimulus group and the control group was shown in Citrate cycle (TCA cycle) (a) and Pyruvate metabolism (b).
